Mitochondrial Function in Microglial Metabolic Reprogramming
Metabolic Reprogramming of Microglia in Neuroinflammation and Depression. Qingru Wu, et al. Int J Mol Sci. 2026 May;27(9). PMC13164019, F3

Mitochondrial Function in Microglial Metabolic Reprogramming. Mitochondria, as central metabolic hubs, undergo profound functional remodeling in microglia during phenotypic polarization. Pro-inflammatory activation reshapes mitochondrial dynamics through coordinated regulation of fission and fusion proteins including DRP1, MFN1, and OPA1, to alter organelle architecture and function. Key TCA cycle intermediates concurrently participate in inflammatory signaling: succinate stabilizes HIF-1α and amplifies ROS generation, while succinyl-CoA drives protein succinylation modifications. Fumarate activates the HCAR/Nrf2 anti-inflammatory pathway, and citrate accumulates under inflammatory stimulation. Furthermore, reverse electron transport at complex I exacerbates oxidative stress. Together, these mitochondrial processes orchestrate microglial metabolic reprogramming through tightly interconnected mechanisms

Candidate Homo sapiens genes, from OCR of the figure and alias matching: DRP2, MFN2, MFN1, OPA1, SIRT5
